Organism: Mus musculus

Ligands in cell-cell communication lists:
Calcium: listed by MEBOCOST; metabolite channel
[this receptor] (Gap junction epsilon-1 protein): listed by NeuronChatDB; Gap-junction-protein

Receptor: Gje1
Protein name: Gap junction epsilon-1 protein